MNXR117568: tRNA-dihydrouridine20 synthase [NAD(P)+]

Reaction: NAD(P) (MNXM137) + a 5,6-dihydrouracil20 in tRNA (MNXM14938) = NAD(P)H (MNXM162231) + a uracil20 in tRNA (MNXM22388)
Not balanced or not checked.
Compounds:
- NAD(P) (MNXM137; metacycM:NAD-P-OR-NOP), C21H25N7O14P2*, charge -1, SMILES [*]O[C@@H]1[C@H](O)[C@@H](COP(=O)([O-])OP(=O)([O-])OC[C@H]2O[C@@H]([N+]3=CC=CC(C(N)=O)=C3)[C@H](O)[C@@H]2O)O[C@H]1N1C=NC2=C(N)N=CN=C21
- a 5,6-dihydrouracil20 in tRNA (MNXM14938; metacycM:56-Dihydrouracil20-in-tRNAs), C9H12N2O12P2*2, charge -2, SMILES [*]OP(=O)([O-])OC[C@H]1O[C@@H](N2CCC(=O)NC2=O)[C@H](O)[C@@H]1OP(=O)([O-])O[*]
- NAD(P)H (MNXM162231; metacycM:NADH-P-OR-NOP), C21H26N7O14P2*, charge -2, SMILES [*]O[C@@H]1[C@H](O)[C@@H](COP(=O)([O-])OP(=O)([O-])OC[C@H]2O[C@@H](N3C=CCC(C(N)=O)=C3)[C@H](O)[C@@H]2O)O[C@H]1N1C=NC2=C1N=CN=C2N
- a uracil20 in tRNA (MNXM22388; metacycM:Uracil20-in-tRNAs), C9H10N2O12P2*2, charge -2, SMILES [*]OP(=O)([O-])OC[C@H]1O[C@@H](N2C=CC(=O)NC2=O)[C@H](O)[C@@H]1OP(=O)([O-])O[*]
EC numbers: 1.3.1.91 (tRNA-dihydrouridine(20) synthase [NAD(P)(+)])

The same reaction in each source database:
- MetaCyc RXN-12456: a 5,6-dihydrouracil20 in tRNA + NAD(P)+ <= a uracil20 in tRNA + NAD(P)H + H+
- ModelSEED rxn22919 (tRNA-dihydrouridine20 synthase [NAD(P)+]; Dus2p; RXN-12456.c; tRNA-5,6-dihydrouracil20:NAD(P)+ oxidoreductase; tRNA-dihydrouridine synthase 2): 56-Dihydrouracil20-in-tRNAs + NAD-P-OR-NOP = H+ + NADH-P-OR-NOP + Uracil20-in-tRNAs
